Curated chemical-gene interactions, Comparative Toxicogenomics Database
Organism: Mus musculus

Interactions in context:
- the compound inhibits the reaction [ADCYAP1 protein affects the secretion of Acids] (PMID 20388963)
- the compound inhibits the reaction [Indomethacin results in decreased expression of CAT protein] (PMID 38447874)
- the compound inhibits the reaction [Dimaprit inhibits the reaction [[Tetradecanoylphorbol Acetate co-treated with Ionomycin] results in increased expression of IFNG protein]] (PMID 19277450)
- the compound inhibits the reaction [Dimaprit inhibits the reaction [[Tetradecanoylphorbol Acetate co-treated with Ionomycin] results in increased expression of IL2 protein]] (PMID 19277450)
- the compound inhibits the reaction [Dimaprit inhibits the reaction [[Tetradecanoylphorbol Acetate co-treated with Ionomycin] results in increased expression of IL4 protein]] (PMID 19277450)
- the compound inhibits the reaction [Acids results in increased activity of MPO protein] (PMID 16091555)
- the compound inhibits the reaction [Indomethacin results in increased expression of MYD88 protein] (PMID 38447874)
- the compound inhibits the reaction [Indomethacin results in increased expression of NFKB1 protein] (PMID 38447874)
- the compound inhibits the reaction [Indomethacin results in increased expression of NFKB2 mRNA] (PMID 38447874)
- the compound inhibits the reaction [Indomethacin results in decreased expression of PTGS2 mRNA] (PMID 38447874)
- the compound inhibits the reaction [SLC22A8 protein results in increased uptake of p-Aminohippuric Acid] (PMID 15100168)
- the compound inhibits the reaction [Acids affects the localization of TACR1 protein] (PMID 16091555)
- the compound inhibits the reaction [Indomethacin results in increased expression of TLR4 protein] (PMID 38447874)
- the compound inhibits the reaction [Dimaprit inhibits the reaction [[Tetradecanoylphorbol Acetate co-treated with Ionomycin] results in increased expression of TNF protein]] (PMID 19277450)

Effects on cell and tissue processes:
- the compound inhibits the reaction [[Indomethacin results in increased detection of oxidative stress] which results in increased abundance of Malondialdehyde], in Stomach (PMID 38447874)
- the compound inhibits the reaction [[Indomethacin affects glutathione metabolic process] which results in decreased abundance of Glutathione], in Stomach (PMID 38447874)
- the compound inhibits the reaction [Indomethacin results in increased leukocyte migration involved in inflammatory response], in Stomach (PMID 38447874)
- the compound inhibits the reaction [[Indomethacin results in increased lipid oxidation] which results in increased abundance of Malondialdehyde], in Stomach (PMID 38447874)
- the compound inhibits the reaction [[Indomethacin affects nitric oxide metabolic process] which results in increased abundance of Nitric Oxide], in Stomach (PMID 38447874)

Compound: Famotidine (MeSH D015738)
